Pathway: riboflavin biosynthesis
Organism: Sodalis glossinidius (strain morsitans)

Class: Cofactor biosynthesis

Sub-pathway: 2-hydroxy-3-oxobutyl phosphate from D-ribulose 5-phosphate
Step 1 of 1: 3,4-dihydroxy-2-butanone 4-phosphate synthase, gene ribB (SG0263), UniProt Q2NWD7, EC 4.1.99.12
  D-ribulose 5-phosphate = (2S)-2-hydroxy-3-oxobutyl phosphate + formate + H(+) [RHEA:18457]
  Cofactors: Mg(2+), Mn(2+)
  Evidence for the pathway: by sequence model

Sub-pathway: riboflavin from 2-hydroxy-3-oxobutyl phosphate and 5-amino-6-(D-ribitylamino)uracil
Step 1 of 2: 6,7-dimethyl-8-ribityllumazine synthase, gene ribH (SG0652), UniProt Q2NV98, EC 2.5.1.78
  (2S)-2-hydroxy-3-oxobutyl phosphate + 5-amino-6-(D-ribitylamino)uracil = 6,7-dimethyl-8-(1-D-ribityl)lumazine + phosphate + 2 H2O + H(+) [RHEA:26152]
  Evidence for the pathway: by sequence model
